Caption: MAGs possessing genes for specific pathways are labeled on the cycles
Paper: Metagenome-assembled genomes provide insight into the microbial taxonomy and ecology of the Buhera soda pans, Zimbabwe. Ngonidzashe Mangoma, et al. PLoS One. 2024;19(12). PMC11611182, F8
Pathway figure: Different MAGs in the nitrogen and sulphur cycles
